Carmustine
Mus musculus, Comparative Toxicogenomics Database, MeSH D002330

Carmustine results in decreased activity of protein:
- Gsr (PMID 15857610)
- Mgmt (PMID 16126841)

Carmustine results in increased mutagenesis of gene:
- Hprt1 (PMID 17116724)

Interactions in context:
- ALOX12 protein affects the susceptibility to Carmustine (PMID 19373248)
- [[Carmustine results in decreased activity of GSR protein] which co-treated with Oligodeoxyribonucleotides analog] results in increased abundance of Glutathione Disulfide (PMID 12477282)
- [Carmustine results in decreased activity of GSR protein] which results in decreased susceptibility to chromium hexavalent ion (PMID 17498860)
- [Cyclophosphamide co-treated with Cisplatin co-treated with Carmustine] results in decreased activity of GSR protein (PMID 12114195)
- [[Cyclophosphamide co-treated with Cisplatin co-treated with Carmustine] results in decreased activity of GSR protein] which results in increased abundance of Glutathione Disulfide (PMID 12114195)
- GSTT1 protein affects the metabolism of Carmustine (PMID 17827337)
- Carmustine promotes the reaction [Lipopolysaccharides results in increased expression of IL12B protein] (PMID 12688424)
- Carmustine promotes the reaction [Oligodeoxyribonucleotides analog results in increased secretion of IL6 protein] (PMID 12477282)
- MGMT protein affects the susceptibility to Carmustine (PMID 19844954)
- MGMT protein mutant form results in decreased susceptibility to [Carmustine co-treated with O(6)-benzylguanine] (PMID 14707273)
- MGMT protein results in decreased susceptibility to Carmustine (PMID 15284838)
- MGMT protein results in decreased susceptibility to [Carmustine co-treated with O(6)-benzylguanine] (PMID 19415780)
- [O(6)-benzylguanine results in decreased activity of MGMT protein] which affects the susceptibility to Carmustine (PMID 19844954)
- [NFE2L2 affects the susceptibility to sulforaphane] which affects the susceptibility to Carmustine (PMID 19303893)
- [Carmustine co-treated with Oligodeoxyribonucleotides analog] results in increased activity of [NFKB1 protein binds to NFKB1 protein] (PMID 12477282)
- [Carmustine co-treated with Oligodeoxyribonucleotides analog] results in increased activity of [NFKB1 protein binds to RELA protein] (PMID 12477282)
- diphenyleneiodonium inhibits the reaction [[Carmustine co-treated with Oligodeoxyribonucleotides analog] results in increased activity of [NFKB1 protein binds to NFKB1 protein]] (PMID 12477282)
- diphenyleneiodonium inhibits the reaction [[Carmustine co-treated with Oligodeoxyribonucleotides analog] results in increased activity of [NFKB1 protein binds to RELA protein]] (PMID 12477282)
- Carmustine promotes the reaction [Oligodeoxyribonucleotides analog results in increased secretion of TNF protein] (PMID 12477282)

Effects on cell and tissue processes:
- Carmustine results in increased cell death, in Tumor Cells, Cultured (PMID 7083172)
- Carmustine results in increased cell death, in Muscle, Smooth, Embryonic Stem Cells (PMID 17163435)
- Carmustine inhibits the reaction [Docosahexaenoic Acids inhibits the reaction [Paraquat results in decreased cell population proliferation]], in Substantia Nigra, Cell Line (PMID 25545062)
- Carmustine affects ornithine decarboxylase inhibitor activity, in Cell Line, Tumor (PMID 2719637)
